M2 Macrophage
Rostock disease maps (immune cells, liver, lysosome). Organism: Homo sapiens.

Interactions:
1. IL13 activates il13 receptor (IL4R:IL13RA1) [Macrophage] (PMID 22378047)
2. il13 receptor (IL4R:IL13RA1) [Macrophage] activates STAT6 [Macrophage Nucleus] (PMID 22378047)
3. il13 receptor (IL4R:IL13RA1) [Macrophage] activates PPARD [Macrophage Nucleus] (PMID 22378047)
4. SOCS1 gene [Macrophage Nucleus] => SOCS1 mRNA [Macrophage Nucleus] (transcription; catalysed by STAT6 [Macrophage Nucleus]; PMID 30577495)
5. KLF4 gene [Macrophage Nucleus] => KLF4 mRNA [Macrophage Nucleus] (transcription; catalysed by STAT6 [Macrophage Nucleus]; PMID 22378047)
6. STAT6 [Macrophage Nucleus] inhibits p50:p65 (NFKB1:RELA) [Macrophage] (PMID 25506346)
7. ARG1 gene [Macrophage Nucleus] => ARG1 mRNA [Macrophage Nucleus] (transcription; catalysed by STAT6 [Macrophage Nucleus], PPARG, KLF4; PMID 22378047)
8. IL1R1 gene [Macrophage Nucleus] => IL1R1 mRNA [Macrophage Nucleus] (transcription; catalysed by STAT6 [Macrophage Nucleus]; PMID 22378047)
9. PPARG gene [Macrophage Nucleus] => PPARG mRNA [Macrophage Nucleus] (transcription; catalysed by STAT6 [Macrophage Nucleus], KLF4; PMID 22378047)
10. STAT6 [Macrophage Nucleus] inhibits STAT1 [Macrophage] (PMID 22378047)
11. SOCS1 mRNA [Macrophage Nucleus] => SOCS1 (translation; PMID 22378047)
12. SOCS1 inhibits p50:p65 (NFKB1:RELA) [Macrophage] (PMID 22378047)
13. SOCS1 inhibits STAT1 [Macrophage] (PMID 22378047)
14. KLF4 mRNA [Macrophage Nucleus] => KLF4 (translation; PMID 22378047)
15. KLF4 inhibits p50:p65 (NFKB1:RELA) [Macrophage] (PMID 22378047)
16. MRC1 gene [Macrophage Nucleus] => MRC1 mRNA [Macrophage Nucleus] (transcription; catalysed by MYC [Macrophage Nucleus], KLF4; PMID 22378047)
17. MRC1 mRNA [Macrophage Nucleus] => MRC1 (translation; PMID 22378047)
18. ARG1 mRNA [Macrophage Nucleus] => ARG1 (translation; PMID 22378047)
19. IL1R1 mRNA [Macrophage Nucleus] => IL1R1 (translation; PMID 22378047)
20. PPARG mRNA [Macrophage Nucleus] => PPARG (translation; PMID 22378047)
21. FABP4 gene [Macrophage Nucleus] => FABP4 mRNA [Macrophage Nucleus] (transcription; catalysed by PPARG; PMID 22378047)
22. NR1H3 gene [Macrophage Nucleus] => NR1H3 mRNA [Macrophage Nucleus] (transcription; catalysed by PPARG; PMID 22378047)
23. CD36 gene [Macrophage Nucleus] => CD36 mRNA [Macrophage Nucleus] (transcription; catalysed by PPARG; PMID 22378047)
24. FABP4 mRNA [Macrophage Nucleus] => FABP4 (translation; PMID 22378047)
25. NR1H3 mRNA [Macrophage Nucleus] => NR1H3 (translation; PMID 22378047)
26. CD36 mRNA [Macrophage Nucleus] => CD36 (translation; PMID 22378047)
27. PPARGC1A gene [Macrophage Nucleus] => PPARGC1A mRNA [Macrophage Nucleus] (transcription; catalysed by PPARD [Macrophage Nucleus]; PMID 22378047)
28. PPARGC1A mRNA [Macrophage Nucleus] => PPARGC1A (translation; PMID 22378047)
29. IL4 activates il4 receptor (IL2RG:IL4R) [Macrophage] (PMID 22378047)
30. IL4 activates il13 receptor (IL4R:IL13RA1) [Macrophage] (PMID 22378047)
31. il4 receptor (IL2RG:IL4R) [Macrophage] activates KDM6B [Macrophage] (PMID 22378047)
32. il4 receptor (IL2RG:IL4R) [Macrophage] activates MYC [Macrophage Nucleus] (PMID 22378047)
33. il4 receptor (IL2RG:IL4R) [Macrophage] activates STAT6 [Macrophage Nucleus] (PMID 22378047)
34. il4 receptor (IL2RG:IL4R) [Macrophage] activates PPARD [Macrophage Nucleus] (PMID 22378047)
35. KDM6B [Macrophage] activates IRF4 [Macrophage] (PMID 22378047)
36. IRF4 [Macrophage] inhibits IRF5 [Macrophage] (PMID 22378047)
37. SCARB1 gene [Macrophage Nucleus] => SCARB1 mRNA [Macrophage Nucleus] (transcription; catalysed by MYC [Macrophage Nucleus]; PMID 22378047)
38. ALOX15 gene [Macrophage Nucleus] => ALOX15 mRNA [Macrophage Nucleus] (transcription; catalysed by MYC [Macrophage Nucleus]; PMID 22378047)
39. SCARB1 mRNA [Macrophage Nucleus] => SCARB1 (translation; PMID 22378047)
40. ALOX15 mRNA [Macrophage Nucleus] => ALOX15 (translation; PMID 22378047)
41. m2 proteins (SOCS1:IL4R:ARG2:NOS2:KLF4:IL10:SCARB1:ALOX15:MRC1:PPARG:PPARGC1A:FABP4:NR1H3:CD36:IL1R1:ARG1) {Family} [Macrophage] activates m2 phenotype and behavior [Macrophage] (PMID 22378047)
42. m2 proteins (SOCS1:IL4R:ARG2:NOS2:KLF4:IL10:SCARB1:ALOX15:MRC1:PPARG:PPARGC1A:FABP4:NR1H3:CD36:IL1R1:ARG1) {Family} [Macrophage] activates macrophage response [Macrophage] (PMID 22378047)
43. IL1R1 gene [Macrophage Nucleus] => IL1R1 mRNA [Macrophage Nucleus] (transcription; catalysed by STAT3 [Macrophage Nucleus]; PMID 22378047)
44. IL4R gene [Macrophage Nucleus] => IL4R mRNA [Macrophage Nucleus] (transcription; catalysed by STAT3 [Macrophage Nucleus]; PMID 22378047)
45. IL4R mRNA [Macrophage Nucleus] => IL4R (translation; PMID 22378047)
46. ARG2 gene [Macrophage Nucleus] => ARG2 mRNA [Macrophage Nucleus] (transcription; catalysed by STAT3 [Macrophage Nucleus]; PMID 22378047)
47. ARG2 mRNA [Macrophage Nucleus] => ARG2 (translation; PMID 22378047)
48. NOS2 gene [Macrophage Nucleus] => NOS2 mRNA [Macrophage Nucleus] (transcription; catalysed by STAT3 [Macrophage Nucleus]; PMID 22378047)
49. NOS2 mRNA [Macrophage Nucleus] => NOS2 (translation; PMID 22378047)
50. ARG1 gene [Macrophage Nucleus] => ARG1 mRNA [Macrophage Nucleus] (transcription; catalysed by STAT3 [Macrophage Nucleus]; PMID 22378047)
51. IL10 gene [Macrophage Nucleus] => IL10 mRNA [Macrophage Nucleus] (transcription; catalysed by MAF [Macrophage Nucleus]; PMID 12421951)
52. IL10 mRNA [Macrophage Nucleus] => IL10 (translation; PMID 22378047)
53. IL10 => IL10 (transport; PMID 22378047)
54. IL10 activates il10 receptor (IL10RA:IL10RB) [Macrophage] (PMID 22378047)
55. il10 receptor (IL10RA:IL10RB) [Macrophage] activates p50:p50 (NFKB1) [Macrophage Nucleus] (PMID 22378047)
56. il10 receptor (IL10RA:IL10RB) [Macrophage] activates STAT3 [Macrophage Nucleus] (PMID 22378047)
57. il10 receptor (IL10RA:IL10RB) [Macrophage] activates MAF [Macrophage Nucleus] (PMID 22378047)
58. p50:p50 (NFKB1) [Macrophage Nucleus] inhibits p50:p65 (NFKB1:RELA) [Macrophage] (PMID 22378047)
59. STAT3 [Macrophage Nucleus] inhibits p50:p65 (NFKB1:RELA) [Macrophage] (PMID 22378047)
60. STAT3 [Macrophage Nucleus] inhibits STAT1 [Macrophage] (PMID 22378047)

Genes: SOCS1, IL4R, ARG2, NOS2, KLF4, IL10, IL2RG, IL13RA1, IL10RA, IL10RB, NFKB1, RELA, SCARB1, ALOX15, MRC1, PPARG, PPARGC1A, FABP4, NR1H3, CD36, IL1R1, ARG1, IL13, IL4, IRF5, MYC, STAT6, KDM6B, PPARD, STAT3, MAF, IRF4, STAT1

Outcomes and processes: m2 phenotype and behavior, macrophage response